Genome-wide Transcriptional Profiling of Appressorium Development by the Rice Blast Fungus Magnaporthe oryzae
Genome-wide Transcriptional Profiling of Appressorium Development by the Rice Blast Fungus Magnaporthe oryzae . Darren M. Soanes, et al. PLoS Pathog. 2012 Feb;8(2):e1002514. PMC3276559, Figure 2

The diagrams illustrate metabolic pathways that produce (arrow pointing towards acetyl-CoA) or utilise (arrow pointing away from acetyl-CoA) acetyl-CoA. Transcript abundance was compared in those genes from each pathway that encode enzymes that directly utilise or produce acetyl-CoA A. Guy11 germinating conidia (4 h) and Guy11 mycelium grown in complete medium. B. Δpmk1 germinating conidia (4 h) and Guy11 germinating conidia (4 h). The diagrams also show which pathways contain genes significantly more highly expressed in one condition as compared to the other (see key for each diagram). These are based on adjusted P-value< = 0.05 for at least one of the genes in each pathway.
